A KEGG ortholog group

[Pathways]
* Cell adhesion molecules (map04514)

The ortholog described above: Golgi apparatus protein 1
KEGG ortholog K06816
Symbol: GLG1, ESL1

[Genes in model organisms]
* Homo sapiens (human): GLG1
* Mus musculus (house mouse): Glg1
* Drosophila melanogaster (fruit fly): Glg1
* Caenorhabditis elegans (nematode): F14E5.2
* Rattus norvegicus (rat): Glg1
* Danio rerio (zebrafish): glg1a

[References]
* Mourelatos Z et al. Cloning and sequence analysis of the human MG160, a fibroblast growth factor and E-selectin binding membrane sialoglycoprotein of the Golgi apparatus. DNA Cell Biol 15:1121-8 (1996) PMID:8985126
* Ahn J et al. A novel isoform of human Golgi complex-localized glycoprotein-1 (also known as E-selectin ligand-1, MG-160 and cysteine-rich fibroblast growth factor receptor) targets differential subcellular localization. J Cell Sci 118:1725-31 (2005) doi:10.1242/jcs.02310
